EC 2.4.1.236: flavanone 7-O-glucoside 2''-O-beta-L-rhamnosyltransferase

Other names: 1->2 UDP-rhamnosyltransferase; UDP-rhamnose:flavanone-7-O-glucoside-2''-O-rhamnosyltransferase
Class: Transferases (EC 2.-.-.-) > Glycosyltransferases (EC 2.4.-.-) > Hexosyltransferases (EC 2.4.1.-)
Reaction catalysed:
- flavanone 7-O-beta-D-glucoside + UDP-beta-L-rhamnose = flavanone 7-O-[alpha-L-rhamnosyl-(1->2)-beta-D-glucoside] + UDP + H(+)
Rhea reactions: flavanone 7-O-beta-D-glucoside + UDP-beta-L-rhamnose = flavanone 7-O-[alpha-L-rhamnosyl-(1->2)-beta-D-glucoside] + UDP + H(+) (RHEA:15473)
Comments:
- Acts on the 7-O-glucoside of naringenin and hesperetin, also the flavone 7-O-glucosides of luteolin and apigenin.

Swiss-Prot proteins (1 in 1 organisms):
- Citrus maxima (Pomelo) (Citrus grandis): C12RT1 (Q8GVE3)
